DHD-SDH (DHQ-SDH, EMB3004, UniProt Q9SQT8)

Organism: Arabidopsis thaliana
EC: 4.2.1.10; 1.1.1.25

Function:
3-dehydroquinate dehydratase-shikimate dehydrogenase (DHQ-SDH) is a bifunctional enzyme in the chloroplast that catalyzes the third and fourth chemical reactions in the shikimate pathway. The DHQ domain dehydrates 3-dehydroquinate to 3-dehydroshikimate. The SDH domain uses NADPH to reversibly reduce 3-dehydroshikimate to shikimate.

Reactions catalysed:
3-Dehydroquinate => 3-dehydroshikimate + Water
3-dehydroshikimate + NADPH <=> Shikimic acid + NADP